hen (ZFIN:ZDB-GENE-070117-2111)
GO-CAM causal activity model. Organism: Danio rerio.

Annotated activities:
- ZDB-GENE-070117-2111 acts causally upstream of or within chondrocyte differentiation [PMID 9007254]
- ZDB-GENE-070117-2111 acts causally upstream of or within pectoral fin development [PMID 9007245]